UCK2
Type: protein
Organism: Homo sapiens
Identifier: Q9BZX2
Protein name: Uridine-cytidine kinase 2

Curated causal relations that act on it:
METTL3 (N(6)-adenosine-methyltransferase catalytic subunit METTL3) stabilizes UCK2 by post transcriptional regulation.
  Evidence (PMID 34430596): Furthermore, the m6A modification regulated by METTL3 led to UCK2 increased messenger RNA (mRNA) stability in melanoma cancer. Functional and mechanistic experiments indicated that UCK2 enhanced the metastasis of melanoma cancer cells through the WNT/β-catenin pathway.